A mathematical model


Species
- 3-hydroxy-3-methylglutaryl-CoA: symbol s4; protein; initial 0
- presqualene-PP: symbol s5; protein; initial 0
- squalene: symbol s6; protein; initial 0
- FDFT1: symbol s7; protein; initial 0
- mevalonate-P: symbol s10; protein; initial 0
- MVK: symbol s11; protein; initial 0
- mevalonate-PP: symbol s16; protein; initial 0
- PMVK: symbol s17; protein; initial 0
- isopentenyl-PP: symbol s20; protein; initial 0
- MVD: symbol s21; protein; initial 0
- dimethylallyl-PP: symbol s22; protein; initial 0
- geranyl-PP: symbol s23; protein; initial 0
- FDPS: symbol s29; protein; initial 0
- GGPS1: symbol s31; protein; initial 0
- IDI2: symbol s38; protein; initial 0
- IDI1: symbol s39; protein; initial 0
- geranylgeranyl-PP: symbol s77; protein; initial 0
- acetyl-CoA: symbol s83; protein; initial 0
- HMGCR: symbol s85; protein; initial 0
- acetoacetyl-CoA: symbol s86; protein; initial 0
- HMGCS1: symbol s87; protein; initial 0
- mevaldyl-CoA: symbol s88; protein; initial 0
- mevalonate: symbol s89; protein; initial 0
- farnesyl-PP: symbol s90; protein; initial 0
- L-659,699: symbol s94; protein; initial 0
- rosuvastatin: symbol s95; protein; initial 0
- farnesyl thiodiphosphate: symbol s96; protein; initial 0
- cinnamic acid: symbol s97; protein; initial 0
- 6-fluoromevalonate 5-diphosphate: symbol s98; protein; initial 0
- zoledronic acid: symbol s99; protein; initial 0
- BPH-628: symbol s100; protein; initial 0
- zaragozic acid: symbol s101; protein; initial 0

Reactions
1. re14: acetyl-CoA + acetoacetyl-CoA => 3-hydroxy-3-methylglutaryl-CoA
   catalysts: HMGCS1, L-659,699
   rate = kc1 * s83 * s86 * s87 / ((km11 * (1 + s94 / ki14) + s86) * (km12 * (1 + s94 / ki14) + s83))
   with kc1 (Turnover-hmgcs1) = 6.65 substance, km11 (MMConst-acetoacetylcoa) = 0.0785 substance, km12 (MMConst-acetylcoa) = 0.0785 substance, ki14 = 53.7 substance
2. re12: isopentenyl-PP + geranyl-PP => farnesyl-PP
   catalysts: FDPS, GGPS1, zoledronic acid, BPH-628
   rate = kc11 * s20 * s23 * s29 / ((km11 * (1 + s99 / ki12) + s20) * (km12 * (1 + s99 / ki12) + s23)) + kc12 * s20 * s23 * s31 / ((km11 * (1 + s100 / ki12b) + s20) * (km12 * (1 + s100 / ki12b) + s23))
   with kc11 (Turnover-FDPS) = 6.65 substance, kc12 (Turnover-GGPS1) = 6.65 substance, km11 (MMConst-isopentenylPP) = 0.0351 substance, km12 (MMConst-geranylPP) = 0.0351 substance, ki12 = 0.07 substance, ki12b = 20 substance
3. re13: farnesyl-PP + isopentenyl-PP => geranylgeranyl-PP
   catalysts: GGPS1, BPH-628
   rate = kc13 * s31 * s20 * s90 / ((km13 * (1 + s100 / ki13) + s90) * (km14 * (1 + s100 / ki13) + s20))
   with kc13 (Turnover-GGPS1) = 0.204 substance, km13 (MMConst-farnesylPP) = 0.0027 substance, km14 (MMConst-isopentenylPP) = 0.0027 substance, ki13 = 20 substance
4. re17: farnesyl-PP => presqualene-PP
   catalysts: FDFT1, zaragozic acid
   rate = kc14 * s7 * s90 * s90 / ((km14 * (1 + s101 / ki17) + s90) * (km14 * (1 + s101 / ki17) + s90))
   with kc14 (Turnover-FDFT1) = 6.65 substance, km14 (MMConst-farnesylPP) = 0.0016 substance, ki17 = 0.25 substance
5. re18: presqualene-PP => squalene
   catalysts: FDFT1, zaragozic acid
   rate = kc15 * s5 * s7 / (km15 * (1 + s101 / ki18) + s5)
   with kc15 (Turnover-FDFT1) = 6.65 substance, km15 (MMConst-presqualenePP) = 0.0016 substance, ki18 = 0.25 substance
6. re15: 3-hydroxy-3-methylglutaryl-CoA => mevaldyl-CoA
   catalysts: HMGCR, rosuvastatin
   rate = kc2 * s85 * s4 / (km2 * (1 + s95 / ki15) + s4)
   with kc2 (Turnover-HMGCR) = 0.0023 substance, km2 (MMConst-hmgcoa) = 0.0765 substance, ki15 = 2.3 substance
7. re16: mevaldyl-CoA => mevalonate
   catalysts: HMGCR, rosuvastatin
   rate = kc3 * s85 * s88 / (km3 * (1 + s95 / ki16) + s88)
   with kc3 (Turnover-mcoa) = 0.0023 substance, km3 (MMConst-mcoa) = 0.0765 substance, ki16 = 2.3 substance
8. re7: mevalonate => mevalonate-P
   catalysts: MVK, farnesyl thiodiphosphate
   rate = kc4 * s11 * s89 / (km4 * (1 + s96 / ki7) + s89)
   with kc4 (Turnover-mvk) = 21.9 substance, km4 (MMConst-mevalonate) = 0.0337 substance, ki7 = 29 substance
9. re8: mevalonate-P => mevalonate-PP
   catalysts: PMVK, cinnamic acid
   rate = kc5 * s17 * s10 / (km5 * (1 + s97 / ki8) + s10)
   with kc5 (Turnover-pmvk) = 6.65 substance, km5 (MMConst-mevalonateP) = 0.034 substance, ki8 = 2.48e+06 substance
10. re9: mevalonate-PP => isopentenyl-PP
   catalysts: MVD, 6-fluoromevalonate 5-diphosphate
   rate = kc6 * s21 * s16 / (km6 * (1 + s98 / ki9) + s16)
   with kc6 (Turnover-mvd) = 4.5 substance, km6 (MMConst-mevalonatePP) = 0.0262 substance, ki9 = 62 substance
11. re10: isopentenyl-PP => dimethylallyl-PP
   catalysts: IDI1, IDI2
   rate = kc7 * s39 * s20 / (km7 + s20) + kc8 * s38 * s20 / (km8 + s20)
   with kc7 (Turnover-IDI1) = 6.65 substance, kc8 (Turnover-IDI2) = 6.65 substance, km7 (MMConst-IsopentenylPP-IDI1) = 0.0279 substance, km8 (MMConst-IsopentenylPP-IDI2) = 0.0279 substance
12. re11: dimethylallyl-PP + isopentenyl-PP => geranyl-PP
   catalysts: FDPS, GGPS1, zoledronic acid, BPH-628
   rate = kc9 * s20 * s22 * s29 / ((km9 * (1 + s99 / ki11) + s22) * (km10 * (1 + s99 / ki11) + s20)) + kc10 * s20 * s22 * s31 / ((km9 * (1 + s100 / ki11b) + s22) * (km10 * (1 + s100 / ki11b) + s20))
   with kc9 (Turnover-FDPS) = 6.65 substance, kc10 (Turnover-GGPS1) = 6.65 substance, km9 (MMConst-dimethylallylPP) = 0.0351 substance, km10 (MMConst-IsopentenylPP) = 0.0351 substance, ki11 = 0.07 substance, ki11b = 20 substance

This is Benson2017 - Systems Pharmacology Multidrug (cholesterol biosynthesis pathway) (BioModels MODEL1506220000).



BensonWattersonetal_SystemsPharmacology_Multidrug
This model is described in the article:
Is systems pharmacology ready to impact upon therapy development? A study on the cholesterol biosynthesis pathway.
Benson H, Watterson S, Sharman J, Mpamhanga C, Parton A, Southan C, Harmar A, Ghazal P.
Br. J. Pharmacol. 2017 Sep; :
Abstract:
An ever-growing wealth of information on current drugs and their pharmacological effects is available from online databases. As our understanding of systems biology increases, we have the opportunity to predict, model and quantify how drug combinations can be introduced that outperform conventional single-drug therapies. Here, we explore the feasibility of such systems pharmacology approaches with an analysis of the mevalonate branch of the cholesterol biosynthesis pathway.Using open online resources, we assembled a computational model of the mevalonate pathway and compiled a set of inhibitors directed against targets in this pathway. We used computational optimisation to identify combination and dose options that show not only maximal efficacy of inhibition on the cholesterol producing branch but also minimal impact on the geranylation branch, known to mediate the side effects of pharmaceutical treatment.We describe serious impediments to systems pharmacology studies arising from limitations in the data, incomplete coverage and inconsistent reporting. By curating a more complete dataset, we demonstrate the utility of computational optimization for identifying multi-drug treatments with high efficacy and minimal off-target effects.We suggest solutions that facilitate systems pharmacology studies, based on the introduction of standards for data capture that increase the power of experimental data. We propose a systems pharmacology work-flow for the refinement of data and the generation of future therapeutic hypotheses.